Organism: Homo sapiens
Modification: dephosphorylation

Substrates and sites (the sources may list a subunit or partner of the modifying enzyme):
1. INSR: Tyr999 [SIGNOR; PMID 15738637]; Tyr1185 [SIGNOR; PMID 15738637]; Tyr1189 [SIGNOR; PMID 15738637]; Tyr1190 [SIGNOR; PMID 15738637]
2. KCNB1: Tyr128 [SIGNOR; PMID 10921884]
3. MAPK1: Thr185 [SIGNOR; PMID 12754301]; Tyr187 [SIGNOR; PMID 12754301]

Enzyme: PTPRE
Protein name: Receptor-type tyrosine-protein phosphatase epsilon